Dichlorodiphenyldichloroethane
Gymnogyps californianus, Comparative Toxicogenomics Database, MeSH D003632

Interactions in context:
- ESR1 protein alternative form affects the susceptibility to Dichlorodiphenyldichloroethane (PMID 31926130)
